Category: Zinc fingers CXXC-type
Organism: Homo sapiens
Source: HGNC, mainclass

Members (12):
1. CXXC1, CXXC4, CXXC5, DNMT1, FBXL19, KDM2A, KDM2B, KMT2A, KMT2B, MBD1, TET1, TET3